# Lens
Organism: Homo sapiens
Source: UniProt tissue, tissue

Members (19):
ARSI, ASB10, BFSP2, BTBD6, CPAMD8, CRYAB, CRYZ, GJE1, GRIFIN, HSPB2, LGSN, LIM2, LOXL1, NHS, SLC16A12, TRPM3, USP45, VSX1, VWA8